MIR205HG (Homo sapiens): relations recorded in Comparative Toxicogenomics Database
Pathway Commons computed the links between genes from records about chemicals. Many just mean that two genes share a chemical or a treatment in the cited papers.

MIR205HG has its expression controlled by NOG [PMID 27188386].
MIR205HG is affected by acrolein [PMID 32699268]; alpha-pinene [PMID 32699268]; benzo[a]pyrene [PMID 27901495]; butane-2,3-dione [PMID 30710127]; dorsomorphin [PMID 27188386]; methotrexate [PMID 24449571]; ozone [PMID 32699268]; pentane-2,3-dione [PMID 30710127]; phenylmercury acetate [PMID 26272509, 27188386]; silicon dioxide [PMID 34973136]; sodium arsenite [PMID 34032870]; sodium dodecyl sulfate [PMID 31734321]; trichostatin A [PMID 24935251, 26272509, 27188386]; valproic acid [PMID 23179753, 24383497]; volatile organic compound [PMID 32699268].